HCAR3: pathway-derived functional interactions
Reactome functional interaction network. Organism: Homo sapiens.

HCAR3 is functionally linked, without direction, to [same complex, shared input] GNAI1, GNAI2, GNAI3, GNAT3, GNB1, GNG2.
HCAR3 is inhibited by (-) [inhibition] GPSM1, GPSM3.